GDS1 (SGD:S000005882)
Organism: Saccharomyces cerevisiae S288C
Type: Gene Ontology causal activity model

Annotated activities:
- GDS1 acts in aerobic respiration [mutant phenotype: PMID 8750239]
Other statements:
- GDS1 (located in cytoplasm) [high throughput direct assay: PMID 14562095]
- GDS1 (located in mitochondrion) [high throughput direct assay: PMID 14576278]
- GDS1 (located in nucleus) [high throughput direct assay: PMID 14562095]